MORC2 (Homo sapiens): relations recorded in PhosphoSitePlus

MORC2 has its phosphorylation controlled by CDK1 [PMID 18669648, 19276368, 20068231, 21712546, 21857030, 21983960 and 8 more]; PAK1 [PMID 18452278, 18669648, 19651622, 19690332, 20071362, 20363803 and 18 more]; PRKACA [PMID 23186163, 32401166].